Schematic diagram showing the mechanisms by which miR-1224-5p regulates silica-induced pulmonary fibrosis
miR-1224-5p Mediates Mitochondrial Damage to Affect Silica-Induced Pulmonary Fibrosis by Targeting BECN1. Qiuyun Wu, et al. Int J Mol Sci. 2017 Nov;18(11):2357. PMC5713326, F8

Schematic diagram showing the mechanisms by which miR-1224-5p regulates silica-induced pulmonary fibrosis. miR-1224-5p targets BECN1, which lead to block PARK2 translocation to mitochondria and impairing mitophagy activity, then accumulating damaged mitochondria. Moreover, the PDGFRs signaling pathway activation mediated by insufficient mitophagy could promote myofibroblast differentiation.

Candidate Homo sapiens genes, from OCR of the figure and alias matching: PIK3R4, PIK3CG, PIK3R5, PIK3CB, PIK3CA, PIK3R6, PIK3R3, AKT1, AKT3, PIK3CD, PRKN, BECN1, AKT2, PINK1
